EC 3.4.24.B4: matrix metalloproteinase-13 (BRENDA) (part 7 of 13)
Reaction: proteolytic degradation of proteins

IC50 (continued):
- 0.0000039 mM for 4-[(R)-carboxy-[5-(4'-trifluoromethylphenyl)-thiophene-2-sulfonylamino]-methyl]-piperidine-1-carboxylic acid iso-propyl ester (pH 7.5); Homo sapiens [Monovich 2009]
- 0.000004 mM for (R)-[5-(4'-ethoxyphenyl)-thiophene-2-sulfonylamino]-[1-(propane-2-sulfonyl)-piperidin-4-yl]-acetic acid (pH 7.5); Homo sapiens [Monovich 2009]
- 0.000004 mM for 4-[(R)-carboxy-[5-(4'-iso-propoxyphenyl)-thiophene-2-sulfonylamino]-methyl]-piperidine-1-carboxylic acid iso-propyl ester (pH 7.5); Homo sapiens [Monovich 2009]
- 0.000004 mM for N-[(1S)-1-cyclohexyl-2-(methylamino)-2-oxoethyl]-5-[4-[(1,5-dimethyl-1H-pyrazol-3-yl)methoxy]phenyl]furan-2-carboxamide (pH not specified in the publication, temperature not specified in the publication); Homo sapiens [Heim-Riether 2009, Gao 2010]
- 0.000004 mM for N-[3-(5-[[(1S)-1-cyclohexyl-2-(methylamino)-2-oxoethyl]carbamoyl]furan-2-yl)benzyl]-6-methylpyridine-2-carboxamide (pH not specified in the publication, temperature not specified in the publication); Homo sapiens [Gao 2010]
- 0.000004 mM for N-hydroxy-3-methyl-2-(methyl[[4-(pyridin-4-yloxy)phenyl]sulfonyl]amino)benzamide (pH not specified in the publication, temperature not specified in the publication); Homo sapiens [Li 2011]
- 0.0000043 mM for N-[(4'-[[(4-amino-3-methyl-1-benzofuran-2-yl)carbonyl]amino]biphenyl-4-yl)sulfonyl]-L-valine (pH not specified in the publication, temperature not specified in the publication); Homo sapiens [Li 2009]
- 0.0000045 mM for 2-(ethyl[[4-(prop-1-yn-1-yloxy)phenyl]sulfonyl]amino)-5-phenylpentane(thioperox)ic O-acid (pH not specified in the publication, temperature not specified in the publication); Homo sapiens [Li 2011]
- 0.0000047 mM for (R)-[5-(4-ethoxyphenyl)-thiophene-2-sulfonylamino]-[1-(butane-1-sulfonyl)-piperidin-4-yl]-acetic acid (pH 7.5); Homo sapiens [Monovich 2009]
- 0.0000048 mM for N-[(4'-[[(3,4-dimethyl-1-benzofuran-2-yl)carbonyl]amino]biphenyl-4-yl)sulfonyl]-L-valine (pH not specified in the publication, temperature not specified in the publication); Homo sapiens [Li 2009]
- 0.000005 mM for N-[3-(5-[[3-hydroxy-3-methyl-1-(methylamino)-1-oxobutan-2-yl]carbamoyl]furan-2-yl)benzyl]-2-(trifluoromethyl)pyrimidine-4-carboxamide (pH not specified in the publication, temperature not specified in the publication); Homo sapiens [Gao 2010]
- 0.0000055 mM for (R)-[5-(4'-ethoxyphenyl)-thiophene-2-sulfonylamino]-[1-(2-methylpropane-1-sulfonyl)-piperidin-4-yl]-acetic acid (pH 7.5); Homo sapiens [Monovich 2009]
- 0.000006 mM for 5-[4-(1-benzofuran-2-ylmethoxy)phenyl]-N-[(1S)-1-cyclohexyl-2-(methylamino)-2-oxoethyl]furan-2-carboxamide (pH not specified in the publication, temperature not specified in the publication); Homo sapiens [Heim-Riether 2009]
- 0.000006 mM for N-[(1S)-1-cyclohexyl-2-(methylamino)-2-oxoethyl]-5-[4-(1H-pyrazol-3-ylmethoxy)phenyl]furan-2-carboxamide (pH not specified in the publication, temperature not specified in the publication); Homo sapiens [Heim-Riether 2009]
- 0.000006 mM for N-[3-(5-[[3-methyl-1-(methylamino)-1-oxobutan-2-yl]carbamoyl]furan-2-yl)benzyl]-6-(trifluoromethyl)pyridine-2-carboxamide (pH not specified in the publication, temperature not specified in the publication); Homo sapiens [Gao 2010]
- 0.0000061 mM for N-[(4'-[[(4-ethenyl-3-methyl-1-benzofuran-2-yl)carbonyl]amino]biphenyl-4-yl)sulfonyl]-L-valine (pH not specified in the publication, temperature not specified in the publication); Homo sapiens [Li 2009]
- 0.0000061 mM for N-[(4'-[[(4-hydroxy-3-methyl-1-benzofuran-2-yl)carbonyl]amino]biphenyl-4-yl)sulfonyl]-L-valine (pH not specified in the publication, temperature not specified in the publication); Homo sapiens [Li 2009]
- 0.0000064 mM for N-[[4'-([[4-(furan-2-yl)-3-methyl-1-benzofuran-2-yl]carbonyl]amino)biphenyl-4-yl]sulfonyl]-L-valine (pH not specified in the publication, temperature not specified in the publication); Homo sapiens [Li 2009]
- 0.0000065 mM for N-[[4'-([[4-(dimethylamino)-3-methyl-1-benzofuran-2-yl]carbonyl]amino)biphenyl-4-yl]sulfonyl]-L-valine (pH not specified in the publication, temperature not specified in the publication); Homo sapiens [Li 2009]
- 0.0000066 mM for N,N'-bis(pyridin-3-ylmethyl)pyrimidine-4,6-dicarboxamide (pH not specified in the publication, temperature not specified in the publication); Homo sapiens [Li 2011]
- 0.00000672 mM for 4-([6-[(4-methoxybenzyl)carbamoyl]-4-oxopyrido[3,4-d]pyrimidin-3(4H)-yl]methyl)benzoic acid (pH not specified in the publication, temperature not specified in the publication); Homo sapiens [Li 2011]
- 0.0000068 mM for 4-[(R)-carboxy-(5-phenylthiophene-2-sulfonylamino)-methyl]-piperidine-1-carboxylic acid tert-butyl ester (pH 7.5); Homo sapiens [Monovich 2009]
- 0.0000069 mM for (R)-[5-(4'-ethoxyphenyl)-thiophene-2-sulfonylamino]-[1-(propane-1-sulfonyl)-piperidin-4-yl]-acetic acid (pH 7.5); Homo sapiens [Monovich 2009]
- 0.000007 mM for (4S)-4-[4-(4-fluorophenoxy)phenyl]-N-hydroxy-5-oxo-D-prolinamide (pH not specified in the publication, temperature not specified in the publication); Homo sapiens [Li 2011]
- 0.000007 mM for N-[3-(5-[[(1S)-1-cyclohexyl-2-(methylamino)-2-oxoethyl]carbamoyl]furan-2-yl)benzyl]-2-(trifluoromethyl)pyrimidine-4-carboxamide (pH not specified in the publication, temperature not specified in the publication); Homo sapiens [Gao 2010]
- 0.000007 mM for N-hydroxy-N2-(2-methylpropyl)-N2-(naphthalen-2-ylsulfonyl)-D-valinamide (pH and temperature not specified in the publication); Homo sapiens [Tommasi 2011]
- 0.000007 mM for N-hydroxy-N2-(naphthalen-2-ylsulfonyl)-N2-(pyridin-4-ylmethyl)-D-valinamide (pH and temperature not specified in the publication); Homo sapiens [Tommasi 2011]
- 0.0000071 mM for N-[[4'-([[4-(3-hydroxypropyl)-3-methyl-1-benzofuran-2-yl]carbonyl]amino)biphenyl-4-yl]sulfonyl]-L-valine (pH not specified in the publication, temperature not specified in the publication); Homo sapiens [Li 2009]
- 0.0000072 mM for N-hydroxy-2-(N-isopropoxy-4'-(methylthio)biphenyl-4-ylsulfonamido)acetamide (pH not specified in the publication, 25°C); Homo sapiens [Nuti 2009]
- 0.0000074 mM for N-[(4'-[[(4-ethoxy-3-methyl-1-benzofuran-2-yl)carbonyl]amino]biphenyl-4-yl)sulfonyl]-L-valine (pH not specified in the publication, temperature not specified in the publication); Homo sapiens [Li 2009]
- 0.0000076 mM for (R)-[5-(4'-ethoxyphenyl)-thiophene-2-sulfonylamino]-[1-benzylpiperidin-4-yl]-acetic acid (pH 7.5); Homo sapiens [Monovich 2009]
- 0.000008 mM for (R)-[5-(4'-ethoxyphenyl)-thiophene-2-sulfonylamino]-[1-(2,2-dimethylpropionyl)-piperidin-4-yl]-acetic acid (pH 7.5); Homo sapiens [Monovich 2009]
- 0.000008 mM for 4-[(4-[3-[(2,4-dimethylbenzoyl)amino]propoxy]phenyl)sulfonyl]-N-hydroxytetrahydro-2H-pyran-4-carboxamide (pH and temperature not specified in the publication); Homo sapiens [Fobian 2011]
- 0.000008 mM for 4-[(4-[4-[4-(dimethylamino)benzoyl]piperidin-1-yl]phenyl)sulfonyl]-N-hydroxytetrahydro-2H-pyran-4-carboxamide (pH and temperature not specified in the publication); Homo sapiens [Fobian 2011]
- 0.000008 mM for N,N'-bis(pyridin-3-ylmethyl)pyrimidine-4,6-dicarboxamide (pH not specified in the publication, temperature not specified in the publication); Homo sapiens [Li 2011]
- 0.000008 mM for N-[3-(5-[[(1S)-1-cyclohexyl-2-(methylamino)-2-oxoethyl]carbamoyl]furan-2-yl)benzyl]-2-methyl-1,3-thiazole-4-carboxamide (pH not specified in the publication, temperature not specified in the publication); Homo sapiens [Gao 2010]
- 0.000008 mM for N-[3-(5-[[(1S)-1-cyclohexyl-2-(methylamino)-2-oxoethyl]carbamoyl]furan-2-yl)benzyl]pyridine-2-carboxamide (pH not specified in the publication, temperature not specified in the publication); Homo sapiens [Gao 2010]
- 0.000008 mM for N-[[4'-([[3-methyl-4-(methylamino)-1-benzofuran-2-yl]carbonyl]amino)biphenyl-4-yl]sulfonyl]-L-valine (pH not specified in the publication, temperature not specified in the publication); Homo sapiens [Li 2009]
- 0.000008 mM for N-hydroxy-2-[(2-methylpropyl)(naphthalen-2-ylsulfonyl)amino]acetamide (pH and temperature not specified in the publication); Homo sapiens [Tommasi 2011]
- 0.000008 mM for N-hydroxy-2-[[(4-methoxyphenyl)sulfonyl](pyridin-3-ylmethyl)amino]-3-methylbenzamide (pH not specified in the publication, temperature not specified in the publication); Homo sapiens [Li 2011]
- 0.000008 mM for N-hydroxy-4-([4-[(4-hydroxybut-2-yn-1-yl)oxy]phenyl]sulfonyl)-2,2-dimethylthiomorpholine-3-carboxamide (pH not specified in the publication, temperature not specified in the publication); Homo sapiens [Li 2011]
- 0.0000082 mM for 4-[(4-[3-[(2,2-dimethylpentanoyl)amino]propoxy]phenyl)sulfonyl]-N-hydroxytetrahydro-2H-pyran-4-carboxamide (pH and temperature not specified in the publication); Homo sapiens [Fobian 2011]
- 0.0000082 mM for 4-[(4-[3-[(cyclohexylcarbonyl)amino]propoxy]phenyl)sulfonyl]-N-hydroxytetrahydro-2H-pyran-4-carboxamide (pH and temperature not specified in the publication); Homo sapiens [Fobian 2011]
- 0.000009 mM for N-[3-(5-[[(1S)-1-cyclohexyl-2-(methylamino)-2-oxoethyl]carbamoyl]furan-2-yl)benzyl]-6-(trifluoromethyl)pyridine-2-carboxamide (pH not specified in the publication, temperature not specified in the publication); Homo sapiens [Gao 2010]
- 0.000009 mM for N-[3-(5-[[3-methyl-1-(methylamino)-1-oxobutan-2-yl]carbamoyl]furan-2-yl)benzyl]-2-(trifluoromethyl)pyrimidine-4-carboxamide (pH not specified in the publication, temperature not specified in the publication); Homo sapiens [Gao 2010]
- 0.0000095 mM for N-[(4'-[[(4-methoxy-3-methyl-1-benzofuran-2-yl)carbonyl]amino]biphenyl-4-yl)sulfonyl]-L-valine (pH not specified in the publication, temperature not specified in the publication); Homo sapiens [Li 2009]
- 0.0000095 mM for N-[[4'-([[3-methyl-4-(prop-1-yn-1-yl)-1-benzofuran-2-yl]carbonyl]amino)biphenyl-4-yl]sulfonyl]-L-valine (pH not specified in the publication, temperature not specified in the publication); Homo sapiens [Li 2009]
- 0.00001 mM for 5-(2-ethoxyethyl)-5-[4-[4-(1,3,4-oxadiazol-2-yl)phenoxy]phenoxy]pyrimidine-2,4,6(1H,3H,5H)-trione (pH not specified in the publication, temperature not specified in the publication); Homo sapiens [Li 2011]
- 0.00001 mM for N-[3-(5-[[(1S)-1-cyclohexyl-2-(methylamino)-2-oxoethyl]carbamoyl]furan-2-yl)benzyl]pyrimidine-4-carboxamide (pH not specified in the publication, temperature not specified in the publication); Homo sapiens [Gao 2010]
- 0.00001 mM for N-hydroxy-2-(N-isopropoxy-4'-methoxybiphenyl-4-ylsulfonamido)acetamide (pH not specified in the publication, 25°C); Homo sapiens [Nuti 2009]
- 0.00001 mM for N-hydroxy-N2-(3-methylbutyl)-N2-[(6-propoxynaphthalen-2-yl)sulfonyl]-D-valinamide (pH and temperature not specified in the publication); Homo sapiens [Tommasi 2011]
- 0.000011 mM for 4-[(R)-carboxy-[5-(4'-N,N-dimethylaminophenyl)-thiophene-2-sulfonylamino]-methyl]-piperidine-1-carboxylic acid (pH 7.5); Homo sapiens [Monovich 2009]
- 0.000011 mM for N-[3-(5-[[(1S)-1-cyclohexyl-2-(methylamino)-2-oxoethyl]carbamoyl]furan-2-yl)benzyl]-5-methylfuran-2-carboxamide (pH not specified in the publication, temperature not specified in the publication); Homo sapiens [Gao 2010]
- 0.000011 mM for N-[[4'-([[4-(3-methoxypropyl)-3-methyl-1-benzofuran-2-yl]carbonyl]amino)biphenyl-4-yl]sulfonyl]-L-valine (pH not specified in the publication, temperature not specified in the publication); Homo sapiens [Li 2009]
- 0.000012 mM for (2R)-N-hydroxy-2-[(3-methylbutyl)(naphthalen-2-ylsulfonyl)amino]-2-(tetrahydro-2H-pyran-4-yl)ethanamide (pH and temperature not specified in the publication); Homo sapiens [Tommasi 2011]
- 0.000012 mM for N-(3-methoxybenzyl)-4-oxo-3,4-dihydroquinazoline-2-carboxamide (pH 7.5, 37°C); Homo sapiens [Nara 2014a]
- 0.000012 mM for N-hydroxy-N2-(3-methylbutyl)-N2-(quinolin-6-ylsulfonyl)-D-valinamide (pH and temperature not specified in the publication); Homo sapiens [Tommasi 2011]
- 0.0000121 mM for 4-[(R)-carboxy-[5-phenylthiophene-2-sulfonylamino]-methyl]piperidine-1-carboxylic acid iso-propyl ester (pH 7.5); Homo sapiens [Monovich 2009]
- 0.0000122 mM for 2-fluoro-N-hydroxy-6-([4-[4-(trifluoromethoxy)phenoxy]piperidin-1-yl]sulfonyl)benzamide (pH not specified in the publication, temperature not specified in the publication); Homo sapiens [Li 2011]
- 0.0000127 mM for (R)-[5-(4'-ethoxyphenyl)-thiophene-2-sulfonylamino]-[1-(methane-1-sulfonyl)-piperidin-4-yl]-acetic acid (pH 7.5); Homo sapiens [Monovich 2009]
- 0.000013 mM for N-([4'-[([3-methyl-4-[(methylsulfonyl)amino]-1-benzofuran-2-yl]carbonyl)amino]biphenyl-4-yl]sulfonyl)-L-threonine (pH not specified in the publication, temperature not specified in the publication); Homo sapiens [Li 2009]
- 0.000013 mM for N-([4'-[([3-methyl-4-[(methylsulfonyl)amino]-1-benzofuran-2-yl]carbonyl)amino]biphenyl-4-yl]sulfonyl)-L-valine (pH not specified in the publication, temperature not specified in the publication); Homo sapiens [Li 2009]
- 0.000013 mM for N-hydroxy-N2-(3-methylbutyl)-N2-[[6-(2-methylpropoxy)naphthalen-2-yl]sulfonyl]-D-valinamide (pH and temperature not specified in the publication); Homo sapiens [Tommasi 2011]
- 0.000014 mM for N-[[4-(5-[[(4-cyano-3-methyl-1-benzofuran-2-yl)carbonyl]amino]pyridin-2-yl)phenyl]sulfonyl]-L-valine (pH not specified in the publication, temperature not specified in the publication); Homo sapiens [Li 2009]
- 0.000014 mM for N2-[(2S)-2-[[(4-benzylbenzyl)(hydroxy)phosphoryl]methyl]-4-phenylbutanoyl]-N,3-dimethyl-L-valinamide (pH not specified in the publication, temperature not specified in the publication); Homo sapiens [Li 2011]
- 0.0000149 mM for N-([4'-[([4-[(2-carboxypropan-2-yl)oxy]-1-benzofuran-2-yl]carbonyl)amino]biphenyl-4-yl]sulfonyl)-L-valine (pH not specified in the publication, temperature not specified in the publication); Homo sapiens [Li 2011]
- 0.000015 mM for 2-(4'-butoxy-N-isopropoxybiphenyl-4-ylsulfonamido)-N-hydroxyacetamide (pH not specified in the publication, 25°C); Homo sapiens [Nuti 2009]
- 0.000015 mM for 2-[benzyl[(4-methoxyphenyl)sulfonyl]amino]-N-hydroxy-3,5-dimethylbenzamide (pH not specified in the publication, temperature not specified in the publication); Homo sapiens [Li 2011]
- 0.000015 mM for N-[(4'-[[(3-methyl-4-phenyl-1-benzofuran-2-yl)carbonyl]amino]biphenyl-4-yl)sulfonyl]-L-valine (pH not specified in the publication, temperature not specified in the publication); Homo sapiens [Li 2009]
- 0.000015 mM for N-hydroxy-N2-(naphthalen-2-ylsulfonyl)-N2-(pyridin-3-ylmethyl)-D-valinamide (pH and temperature not specified in the publication); Homo sapiens [Tommasi 2011]
- 0.000016 mM for (R)-[5-(4'-methoxyphenyl)-thiophene-2-sulfonylamino]-(1-iso-butyl-piperidin-4-yl)-acetic acid (pH 7.5); Homo sapiens [Monovich 2009]
- 0.000017 mM for N-[2-(4-[benzyl[2-(hydroxycarbamoyl)-4,6-dimethylphenyl]sulfamoyl]phenoxy)ethyl]-1-benzofuran-2-carboxamide (pH not specified in the publication, temperature not specified in the publication); Homo sapiens [Li 2011]
- 0.000017 mM for N-[4-(5-[[(1S)-1-cyclohexyl-2-(methylamino)-2-oxoethyl]carbamoyl]furan-2-yl)phenyl]-6-methylpyridine-2-carboxamide (above, pH not specified in the publication, temperature not specified in the publication); Homo sapiens [Heim-Riether 2009]
- 0.000018 mM for 4-[(R)-carboxy-(5-pyridin-2-yl-thiophene-2-sulfonylamino)-methyl]-piperidine-1-carboxylic acid tert-butyl ester (pH 7.5); Homo sapiens [Monovich 2009]
- 0.000018 mM for N-hydroxy-N2-[2-(morpholin-4-yl)ethyl]-N2-(naphthalen-2-ylsulfonyl)-D-valinamide (pH and temperature not specified in the publication); Homo sapiens [Tommasi 2011]
- 0.000019 mM for 2-(4'-(4-chlorobenzyloxy)-N-isopropoxybiphenyl-4-ylsulfonamido)-N-hydroxyacetamide (pH not specified in the publication, 25°C); Homo sapiens [Nuti 2009]
- 0.000019 mM for N-[(4'-[[(3-methyl-4-phenoxy-1-benzofuran-2-yl)carbonyl]amino]biphenyl-4-yl)sulfonyl]-L-valine (pH not specified in the publication, temperature not specified in the publication); Homo sapiens [Li 2009]
- 0.000021 mM for N2-[(2S)-2-[[(4-benzylbenzyl)(hydroxy)phosphoryl]methyl]-6-phenoxyhexanoyl]-N,3-dimethyl-L-valinamide (pH not specified in the publication, temperature not specified in the publication); Homo sapiens [Li 2011]
- 0.000024 mM for N-[3-(5-[[(1S)-1-cyclohexyl-2-(methylamino)-2-oxoethyl]carbamoyl]furan-2-yl)benzyl]-1-methyl-1H-pyrazole-3-carboxamide (pH not specified in the publication, temperature not specified in the publication); Homo sapiens [Gao 2010]
- 0.000024 mM for N-hydroxy-N2-(naphthalen-2-ylsulfonyl)-N2-(3-phenylpropyl)-D-valinamide (pH and temperature not specified in the publication); Homo sapiens [Tommasi 2011]
- 0.000025 mM for N-([4'-[([4-[(1-methoxy-2-methyl-1-oxopropan-2-yl)oxy]-3-methyl-1-benzofuran-2-yl]carbonyl)amino]biphenyl-4-yl]sulfonyl)-L-valine (pH not specified in the publication, temperature not specified in the publication); Homo sapiens [Li 2009]
- 0.000025 mM for N-[(1S)-1-cyclohexyl-2-(methylamino)-2-oxoethyl]-5-[4-[(1-methyl-1H-pyrazol-3-yl)methoxy]phenyl]furan-2-carboxamide (pH not specified in the publication, temperature not specified in the publication); Homo sapiens [Heim-Riether 2009]
- 0.000025 mM for N-[3-(5-[[3-hydroxy-3-methyl-1-(methylamino)-1-oxobutan-2-yl]carbamoyl]furan-2-yl)benzyl]-6-(trifluoromethyl)pyridine-2-carboxamide (pH not specified in the publication, temperature not specified in the publication); Homo sapiens [Gao 2010]
- 0.000025 mM for N-[[4'-([[4-(acetylamino)-3-methyl-1-benzofuran-2-yl]carbonyl]amino)biphenyl-4-yl]sulfonyl]-L-valine (pH not specified in the publication, temperature not specified in the publication); Homo sapiens [Li 2009]
- 0.000025 mM for N-hydroxy-2-(N-isopropoxy-5-(4-methoxyphenyl)thiophene-2-sulfonamido)acetamide (pH not specified in the publication, 25°C); Homo sapiens [Nuti 2009]
- 0.000026 mM for N-hydroxy-N2-(3-methylbutyl)-N2-(naphthalen-2-ylsulfonyl)-5-phenyl-D-norvalinamide (pH and temperature not specified in the publication); Homo sapiens [Tommasi 2011]
- 0.000027 mM for 2-chloro-N-[3-(5-[[(1S)-1-cyclohexyl-2-(methylamino)-2-oxoethyl]carbamoyl]furan-2-yl)benzyl]pyridine-4-carboxamide (pH not specified in the publication, temperature not specified in the publication); Homo sapiens [Gao 2010]
- 0.000028 mM for (2R)-N-hydroxy-4-(4-hydroxyphenyl)-2-[(3-methylbutyl)(naphthalen-2-ylsulfonyl)amino]butanamide (pH and temperature not specified in the publication); Homo sapiens [Tommasi 2011]
- 0.000028 mM for (R)-[5-(4'-ethoxyphenyl)-thiophene-2-sulfonylamino]-[1-iso-butylpiperidin-4-yl]-acetic acid (pH 7.5); Homo sapiens [Monovich 2009]
- 0.000028 mM for N-[3-(5-[[1-cyclopropyl-2-(methylamino)-2-oxoethyl]carbamoyl]furan-2-yl)benzyl]-6-(trifluoromethyl)pyridine-2-carboxamide (pH not specified in the publication, temperature not specified in the publication); Homo sapiens [Gao 2010]
- 0.000029 mM for N-[3-(5-[[(1S)-1-cyclohexyl-2-(methylamino)-2-oxoethyl]carbamoyl]furan-2-yl)benzyl]-5-ethylpyridine-3-carboxamide (pH not specified in the publication, temperature not specified in the publication); Homo sapiens [Gao 2010]
- 0.00003 mM for benzyl 6-benzyl-5,7-dioxo-6,7-dihydro-5H-[1,3]thiazolo[3,2-c]pyrimidine-2-carboxylate (pH not specified in the publication, temperature not specified in the publication); Homo sapiens [Li 2011]
- 0.000031 mM for N-[3-(5-[[(1S)-1-cyclohexyl-2-(methylamino)-2-oxoethyl]carbamoyl]furan-2-yl)benzyl]pyridine-4-carboxamide (pH not specified in the publication, temperature not specified in the publication); Homo sapiens [Gao 2010]
- 0.000031 mM for N-[4-(5-[[(1S)-1-cyclohexyl-2-(methylamino)-2-oxoethyl]carbamoyl]furan-2-yl)phenyl]-1-methyl-1H-pyrazole-3-carboxamide (pH not specified in the publication, temperature not specified in the publication); Homo sapiens [Heim-Riether 2009]
- 0.000032 mM for N-[(1S)-1-cyclohexyl-2-(methylamino)-2-oxoethyl]-5-(4-ethoxyphenyl)furan-2-carboxamide (pH not specified in the publication, temperature not specified in the publication); Homo sapiens [Heim-Riether 2009]
- 0.000032 mM for N-[[4'-([[3-methyl-4-(morpholin-4-yl)-1-benzofuran-2-yl]carbonyl]amino)biphenyl-4-yl]sulfonyl]-L-valine (pH not specified in the publication, temperature not specified in the publication); Homo sapiens [Li 2009]
- 0.000032 mM for N2-[2-(dimethylamino)ethyl]-N-hydroxy-N2-(naphthalen-2-ylsulfonyl)-D-valinamide (pH and temperature not specified in the publication); Homo sapiens [Tommasi 2011]
- 0.000034 mM for N-hydroxy-3-methyl-N2-(3-methylbutyl)-N2-(naphthalen-2-ylsulfonyl)-D-valinamide (pH and temperature not specified in the publication); Homo sapiens [Tommasi 2011]
- 0.000035 mM for N-[(4-[5-[([3-methyl-4-[(methylsulfonyl)amino]-1-benzofuran-2-yl]carbonyl)amino]pyridin-2-yl]phenyl)sulfonyl]-L-threonine (pH not specified in the publication, temperature not specified in the publication); Homo sapiens [Li 2009]
- 0.000036 mM for 2-(benzo[d]isothiazol-3-ylimino)-5-(4-methoxybenzylidene)thiazolidin-4-one (pH and temperature not specified in the publication); Homo sapiens [Vicini 2011]
- 0.000036 mM for N-[3-(5-[[1-cyclopropyl-2-(methylamino)-2-oxoethyl]carbamoyl]furan-2-yl)benzyl]-2-(trifluoromethyl)pyrimidine-4-carboxamide (pH not specified in the publication, temperature not specified in the publication); Homo sapiens [Gao 2010]
- 0.000038 mM for N2-benzyl-N-hydroxy-N2-(naphthalen-2-ylsulfonyl)-D-valinamide (pH and temperature not specified in the publication); Homo sapiens [Tommasi 2011]
- 0.000039 mM for N2-(biphenyl-4-ylsulfonyl)-N-hydroxy-N2-(2-methylpropyl)glycinamide (pH not specified in the publication, 25°C); Homo sapiens [Nuti 2009]
- 0.00004 mM for N-[(1S)-1-cyclohexyl-2-(methylamino)-2-oxoethyl]-5-[4-[(6-methylpyridin-2-yl)methoxy]phenyl]furan-2-carboxamide (pH not specified in the publication, temperature not specified in the publication); Homo sapiens [Heim-Riether 2009]
- 0.00004 mM for N-[(4-[5-[([3-methyl-4-[(methylsulfonyl)amino]-1-benzofuran-2-yl]carbonyl)amino]pyridin-2-yl]phenyl)sulfonyl]-L-valine (pH not specified in the publication, temperature not specified in the publication); Homo sapiens [Li 2009]
- 0.000041 mM for (E)-2-(4-(2-(biphenyl-4-yl)vinyl)-N-isopropoxyphenylsulfonamido)-N-hydroxyacetamide (pH not specified in the publication, 25°C); Homo sapiens [Nuti 2009]
- 0.000042 mM for N-[3-(5-[[(1S)-1-cyclohexyl-2-(methylamino)-2-oxoethyl]carbamoyl]furan-2-yl)benzyl]pyridine-3-carboxamide (pH not specified in the publication, temperature not specified in the publication); Homo sapiens [Gao 2010]
- 0.000045 mM for N2-(biphenyl-4-ylsulfonyl)-N-hydroxy-N2-(propan-2-yloxy)glycinamide (pH not specified in the publication, 25°C); Homo sapiens [Nuti 2009]
- 0.000047 mM for N-hydroxy-2,6-dimethoxy-3-[[(4-methoxyphenyl)sulfonyl](pyridin-3-ylmethyl)amino]pyridine-4-carboxamide (pH not specified in the publication, temperature not specified in the publication); Homo sapiens [Li 2011]
- 0.000049 mM for (R)-[5-(4'-ethoxyphenyl)-thiophene-2-sulfonylamino]-[1-(2,2-dimethylpropyl)-piperidin-4-yl]-acetic acid (pH 7.5); Homo sapiens [Monovich 2009]
- 0.00005 mM for 4-[carboxy-[5-(6-methoxy-pyridin-3-yl)-thiophene-2-sulfonylamino]-methyl]-piperidine-1-carboxylic acid tert-butyl ester (pH 7.5); Homo sapiens [Monovich 2009]
- 0.000057 mM for N-[4-(5-[[(1S)-1-cyclohexyl-2-(methylamino)-2-oxoethyl]carbamoyl]furan-2-yl)phenyl]-5-methylfuran-2-carboxamide (pH not specified in the publication, temperature not specified in the publication); Homo sapiens [Heim-Riether 2009]
- 0.0000615 mM for 4-[(R)-carboxy-[5-(4'-trifluoromethylphenyl)-furan-2-sulfonylamino]-methyl]-piperidine-1-carboxylic acid tert-butyl ester (pH 7.5); Homo sapiens [Monovich 2009]
- 0.000063 mM for N-[4-(5-[[(1S)-1-cyclohexyl-2-(methylamino)-2-oxoethyl]carbamoyl]furan-2-yl)phenyl]-4,5-dimethylfuran-2-carboxamide (pH not specified in the publication, temperature not specified in the publication); Homo sapiens [Heim-Riether 2009]
- 0.000063 mM for N-hydroxy-2-(N-isopropoxy-4-phenoxyphenylsulfonamido)-acetamide (pH not specified in the publication, 25°C); Homo sapiens [Nuti 2009]
- 0.000065 mM for 5-methyl-5-(4-phenoxyphenoxy)pyrimidine-2,4,6(1H,3H,5H)-trione (pH not specified in the publication, temperature not specified in the publication); Homo sapiens [Li 2011]
- 0.000068 mM for N2,N5-bis(4-fluoro-3-methylbenzyl)-6-oxo-1,6-dihydropyrimidine-2,5-dicarboxamide (pH 7.5, 22°C); Homo sapiens [Lu 2013]
- 0.000071 mM for 4-oxo-N-[[40-([[(5-oxo-4,5-dihydro-1H-1,2,4-triazol-3-yl)methyl]sulfonyl]methyl)biphenyl-3-yl]methyl]-3,4-dihydroquinazoline-2-carboxamide (pH 7.5, 37°C); Homo sapiens [Nara 2016]
- 0.000072 mM for N-[3-(5-[[(1S)-1-cyclohexyl-2-(methylamino)-2-oxoethyl]carbamoyl]furan-2-yl)benzyl]-1,5-dimethyl-1H-pyrazole-3-carboxamide (pH not specified in the publication, temperature not specified in the publication); Homo sapiens [Gao 2010]
- 0.000075 mM for N-[(1S)-1-cyclohexyl-2-(methylamino)-2-oxoethyl]-5-(3-[[(furan-2-ylcarbonyl)amino]methyl]phenyl)furan-2-carboxamide (pH not specified in the publication, temperature not specified in the publication); Homo sapiens [Gao 2010]
- 0.000078 mM for 5-hexyl-5-(4-phenoxyphenoxy)pyrimidine-2,4,6(1H,3H,5H)-trione (pH not specified in the publication, temperature not specified in the publication); Homo sapiens [Li 2011]
- 0.000088 mM for N-[4-(5-[[(1S)-1-cyclohexyl-2-(methylamino)-2-oxoethyl]carbamoyl]furan-2-yl)phenyl]-5-methyl-1H-pyrazole-3-carboxamide (pH not specified in the publication, temperature not specified in the publication); Homo sapiens [Heim-Riether 2009]
- 0.00009 mM for 4-[(R)-carboxy-(5-pyridin-4-yl-thiophene-2-sulfonylamino)-methyl]-piperidine-1-carboxylic acid tert-butyl ester (pH 7.5); Homo sapiens [Monovich 2009]
- 0.00009 mM for ethyl 5-[1-methyl-3-[(pyridin-4-ylmethyl)carbamoyl]-1H-pyrazol-5-yl]-1H-indole-2-carboxylate (in 100 mM Tris-HCl, pH 7.5, 100 mM NaCl, 10 mM CaCl2, and 0.05% (v/v) Brij 35, and 1% (v/v) DMSO, at 28°C); Homo sapiens [Taylor 2011]
- 0.000091 mM for 2-(5-(4-ethylphenyl)-N-isopropoxythiophene-2-sulfonamido)-N-hydroxyacetamide (pH not specified in the publication, 25°C); Homo sapiens [Nuti 2009]
- 0.000096 mM for N2,N5-bis(3-methylbenzyl)-6-oxo-1,6-dihydropyrimidine-2,5-dicarboxamide (pH 7.5, 22°C); Homo sapiens [Lu 2013]
- 0.0001 mM for N-[3-(5-[[(1S)-1-cyclohexyl-2-(methylamino)-2-oxoethyl]carbamoyl]furan-2-yl)benzyl]-3-methylpyridine-2-carboxamide (pH not specified in the publication, temperature not specified in the publication); Homo sapiens [Gao 2010]
- 0.0001 mM for N-[3-(5-[[(1S)-1-cyclohexyl-2-(methylamino)-2-oxoethyl]carbamoyl]furan-2-yl)benzyl]imidazo[1,2-a]pyridine-2-carboxamide (pH not specified in the publication, temperature not specified in the publication); Homo sapiens [Gao 2010]
- 0.0001 mM for N-hydroxy-N2-(3-methylbutyl)-N2-(quinolin-2-ylsulfonyl)-D-valinamide (pH and temperature not specified in the publication); Homo sapiens [Tommasi 2011]
- 0.00011 mM for N-[3-(5-[[(1S)-1-cyclohexyl-2-(methylamino)-2-oxoethyl]carbamoyl]furan-2-yl)benzyl]-8-methylimidazo[1,2-a]pyridine-2-carboxamide (pH not specified in the publication, temperature not specified in the publication); Homo sapiens [Gao 2010]
- 0.00012 mM for ethyl 5-(1-methyl-3-[[(6-oxo-1,6-dihydropyridin-3-yl)methyl]carbamoyl]-1H-pyrazol-5-yl)-1H-indole-2-carboxylate (in 100 mM Tris-HCl, pH 7.5, 100 mM NaCl, 10 mM CaCl2, and 0.05% (v/v) Brij 35, and 1% (v/v) DMSO, at 28°C); Homo sapiens [Taylor 2011]
- 0.00013 mM for 4-[([3-[2-(4-methoxybenzyl)-2H-tetrazol-5-yl]benzoyl]amino)methyl]benzoic acid (pH not specified in the publication, temperature not specified in the publication); Homo sapiens [Schnute 2010]
- 0.00014 mM for N-[3-(5-[[(1S)-1-cyclohexyl-2-(methylamino)-2-oxoethyl]carbamoyl]furan-2-yl)benzyl]-1-methyl-1H-pyrazole-4-carboxamide (pH not specified in the publication, temperature not specified in the publication); Homo sapiens [Gao 2010]
- 0.00014 mM for N-[3-(5-[[(1S)-1-cyclohexyl-2-(methylamino)-2-oxoethyl]carbamoyl]furan-2-yl)benzyl]-7-methylimidazo[1,2-a]pyridine-2-carboxamide (pH not specified in the publication, temperature not specified in the publication); Homo sapiens [Gao 2010]
- 0.000145 mM for 4-[(R)-(benzo[b]thiophene-2-sulfonylamino)-carboxy-methyl]-piperidine-1-carboxylic acid tert-butyl ester (pH 7.5); Homo sapiens [Monovich 2009]
- 0.00015 mM for ethyl 5-[5-methyl-2-[(pyridin-4-ylmethyl)carbamoyl]pyridin-4-yl]-1H-indole-2-carboxylate (in 100 mM Tris-HCl, pH 7.5, 100 mM NaCl, 10 mM CaCl2, and 0.05% (v/v) Brij 35, and 1% (v/v) DMSO, at 28°C); Homo sapiens [Taylor 2011]
- 0.000165 mM for N2-[[6-(benzyloxy)naphthalen-2-yl]sulfonyl]-N-hydroxy-N2-(3-methylbutyl)-D-valinamide (pH and temperature not specified in the publication); Homo sapiens [Tommasi 2011]
- 0.000176 mM for N-hydroxy-N2-[[6-(3-methylbutoxy)naphthalen-2-yl]sulfonyl]-N2-(3-methylbutyl)-D-valinamide (pH and temperature not specified in the publication); Homo sapiens [Tommasi 2011]
- 0.00018 mM for N-[3-(5-[[(1S)-1-cyclohexyl-2-(methylamino)-2-oxoethyl]carbamoyl]furan-2-yl)benzyl]-3-methylfuran-2-carboxamide (pH not specified in the publication, temperature not specified in the publication); Homo sapiens [Gao 2010]
- 0.00018 mM for N-hydroxy-2-[(naphthalen-2-ylsulfonyl)amino]acetamide (pH and temperature not specified in the publication); Homo sapiens [Tommasi 2011]
- 0.000197 mM for 4-[(R)-carboxy-[5-(3',4'-methylenedioxyphenyl)-furan-2-sulfonylamino]-methyl]-piperidine-1-carboxylic acid tert-butyl ester (pH 7.5); Homo sapiens [Monovich 2009]
- 0.00022 mM for N-[(1S)-1-cyclohexyl-2-(methylamino)-2-oxoethyl]-5-(4-methoxyphenyl)furan-2-carboxamide (pH not specified in the publication, temperature not specified in the publication); Homo sapiens [Heim-Riether 2009]
- 0.000242 mM for N-hydroxy-N2-[(7-hydroxynaphthalen-2-yl)sulfonyl]-N2-(3-methylbutyl)-D-valinamide (pH and temperature not specified in the publication); Homo sapiens [Tommasi 2011]
- 0.000245 mM for 5-(5-chloropyridin-2-yl)-N-[(1S)-1-cyclohexyl-2-(methylamino)-2-oxoethyl]furan-2-carboxamide (pH not specified in the publication, temperature not specified in the publication); Homo sapiens [Heim-Riether 2009]
- 0.00025 mM for 4-[[([5-[2-(ethoxymethyl)-1H-indol-5-yl]-1-methyl-1H-pyrazol-3-yl]carbonyl)amino]methyl]benzoic acid (in 100 mM Tris-HCl, pH 7.5, 100 mM NaCl, 10 mM CaCl2, and 0.05% (v/v) Brij 35, and 1% (v/v) DMSO, at 28°C); Homo sapiens [Taylor 2011]
- 0.00026 mM for 2-(5-((4-butylphenyl)ethynyl)-N-isopropoxythiophene-2-sulfonamido)-N-hydroxyacetamide (pH not specified in the publication, 25°C); Homo sapiens [Nuti 2009]
- 0.00029 mM for N-[(1S)-1-cyclohexyl-2-(methylamino)-2-oxoethyl]-5-(4-methylphenyl)furan-2-carboxamide (pH not specified in the publication, temperature not specified in the publication); Homo sapiens [Heim-Riether 2009]
- 0.00031 mM for N-[3-(5-[[(1S)-1-cyclohexyl-2-(methylamino)-2-oxoethyl]carbamoyl]furan-2-yl)benzyl]-1-methyl-1H-imidazole-2-carboxamide (pH not specified in the publication, temperature not specified in the publication); Homo sapiens [Gao 2010]
- 0.00033 mM for N-[(1S)-1-cyclohexyl-2-(methylamino)-2-oxoethyl]-5-[3-([[(2-methylfuran-3-yl)carbonyl]amino]methyl)phenyl]furan-2-carboxamide (pH not specified in the publication, temperature not specified in the publication); Homo sapiens [Gao 2010]
- 0.000361 mM for N-hydroxy-N2-(3-methylbutyl)-N2-(quinolin-3-ylsulfonyl)-D-valinamide (pH and temperature not specified in the publication); Homo sapiens [Tommasi 2011]
- 0.00039 mM for 5-(4-chlorophenoxy)-5-methylpyrimidine-2,4,6(1H,3H,5H)-trione (pH not specified in the publication, temperature not specified in the publication); Homo sapiens [Li 2011]
- 0.00043 mM for 5-(4-chlorophenyl)-N-[(1S)-1-cyclohexyl-2-(methylamino)-2-oxoethyl]furan-2-carboxamide (pH not specified in the publication, temperature not specified in the publication); Homo sapiens [Heim-Riether 2009, Gao 2010]
- 0.00046 mM for N-[(1S)-1-cyclohexyl-2-(methylamino)-2-oxoethyl]-5-[4-[(methylsulfonyl)amino]phenyl]furan-2-carboxamide (pH not specified in the publication, temperature not specified in the publication); Homo sapiens [Heim-Riether 2009]
- 0.00048 mM for N-[(1S)-1-cyclohexyl-2-(methylamino)-2-oxoethyl]-5-[4-(methylsulfamoyl)phenyl]furan-2-carboxamide (pH not specified in the publication, temperature not specified in the publication); Homo sapiens [Heim-Riether 2009]
- 0.00048 mM for N-hydroxy-N2-[(7-methoxynaphthalen-2-yl)sulfonyl]-N2-(3-methylbutyl)-D-valinamide (pH and temperature not specified in the publication); Homo sapiens [Tommasi 2011]
- 0.00053 mM for 4-[([3-[2-(3-methoxybenzyl)-2H-tetrazol-5-yl]benzoyl]amino)methyl]benzoic acid (pH not specified in the publication, temperature not specified in the publication); Homo sapiens [Schnute 2010]
- 0.000575 mM for 4-[(R)-carboxy-[5-(3,4-dimethoxyphenyl)-thiophene-2-sulfonylamino]-methyl]-piperidine-1-carboxylic acid tert-butyl ester (pH 7.5); Homo sapiens [Monovich 2009]
- 0.0006 mM for 2-(5-(4-fluorophenyl)-N-isopropoxythiophene-2-sulfonamido)-N-hydroxyacetamide (pH not specified in the publication, 25°C); Homo sapiens [Nuti 2009]

References:
[Monovich 2009] Monovich, L.G.; Tommasi, R.A.; Fujimoto, R.A.; Blancuzzi, V.; Clark, K.; Cornell, W.D.; Doti, R.; Doughty, J.; Fang, J.; Farley, D.; Fitt, J.; Ganu, V.; Goldberg, R.; Goldstein, R.; Lavoie, S.; Kulathila, R.; Macchia, W.; Parker, D.T.; Melton, R.; OByrne, E.; Pastor, G.; Pellas, T.; Quadros, E.; Reel, N. Discovery of potent, selective, and orally active carboxylic acid based inhibitors of matrix metalloproteinase-13 (2009), J. Med. Chem., 52, 3523-3538.
[Li 2009] Li, W.; Hu, Y.; Li, J.; Thomason, J.R.; DeVincentis, D.; Du, X.; Wu, J.; Hotchandani, R.; Rush, T.S.; Skotnicki, J.S.; Tam, S.; Chockalingam, P.S.; Morris, E.A.; Levin, J.I. 3,4-Disubstituted benzofuran P1 MMP-13 inhibitors: optimization of selectivity and reduction of protein binding (2009), Bioorg. Med. Chem. Lett., 19, 4546-4550.
[Heim-Riether 2009] Heim-Riether, A.; Taylor, S.J.; Liang, S.; Gao, D.A.; Xiong, Z.; Michael August, E.; Collins, B.K.; Farmer, B.T.; Haverty, K.; Hill-Drzewi, M.; Junker, H.D.; Mariana Margarit, S.; Moss, N.; Neumann, T.; Proudfoot, J.R.; Keenan, L.S.; Sekul, R.; Zhang, Q.; Li, J.; Farrow, N.A. Improving potency and selectivity of a new class of non-Zn-chelating MMP-13 inhibitors (2009), Bioorg. Med. Chem. Lett., 19, 5321-5324.
[Gao 2010] Gao, D.A.; Xiong, Z.; Heim-Riether, A.; Amodeo, L.; August, E.M.; Cao, X.; Ciccarelli, L.; Collins, B.K.; Harrington, K.; Haverty, K.; Hill-Drzewi, M.; Li, X.; Liang, S.; Margarit, S.M.; Moss, N.; Nagaraja, N.; Proudfoot, J.; Roman, R.; Schlyer, S.; Keenan, L.S.; Taylor, S.; Wellenzohn, B.; Wiedenmayer, D.; Li, J.; Farrow, N.A. SAR studies of non-zinc-chelating MMP-13 inhibitors: improving selectivity and metabolic stability (2010), Bioorg. Med. Chem. Lett., 20, 5039-5043.
[Schnute 2010] Schnute, M.E.; OBrien, P.M.; Nahra, J.; Morris, M.; Howard Roark, W.; Hanau, C.E.; Ruminski, P.G.; Scholten, J.A.; Fletcher, T.R.; Hamper, B.C.; Carroll, J.N.; Patt, W.C.; Shieh, H.S.; Collins, B.; Pavlovsky, A.G.; Palmquist, K.E.; Aston, K.W.; Hitchcock, J.; Rogers, M.D.; McDonald, J.; Johnson, A.R.; Munie, G.E. Discovery of (pyridin-4-yl)-2H-tetrazole as a novel scaffold to identify highly selective matrix metalloproteinase-13 inhibitors for the treatment of osteoarthritis (2010), Bioorg. Med. Chem. Lett., 20, 576-580.
[Nuti 2009] Nuti, E.; Casalini, F.; Avramova, S.I.; Santamaria, S.; Cercignani, G.; Marinelli, L.; La Pietra, V.; Novellino, E.; Orlandini, E.; Nencetti, S.; Tuccinardi, T.; Martinelli, A.; Lim, N.H.; Visse, R.; Nagase, H.; Rossello, A. N-O-isopropyl sulfonamido-based hydroxamates: design, synthesis and biological evaluation of selective matrix metalloproteinase-13 inhibitors as potential therapeutic agents for osteoarthritis (2009), J. Med. Chem., 52, 4757-4773.
[Li 2011] Li, J.J.; Johnson, A.R. Selective MMP13 inhibitors (2011), Med. Res. Rev., 31, 863-894.
[Fobian 2011] Fobian, Y.M.; Freskos, J.N.; Barta, T.E.; Bedell, L.J.; Heintz, R.; Kassab, D.J.; Kiefer, J.R.; Mischke, B.V.; Molyneaux, J.M.; Mullins, P.; Munie, G.E.; Becker, D.P. MMP-13 selective alpha-sulfone hydroxamates: Identification of selective P1 amides (2011), Bioorg. Med. Chem. Lett., 21, 2823-2825.
[Tommasi 2011] Tommasi, R.A.; Weiler, S.; McQuire, L.W.; Rogel, O.; Chambers, M.; Clark, K.; Doughty, J.; Fang, J.; Ganu, V.; Grob, J.; Goldberg, R.; Goldstein, R.; Lavoie, S.; Kulathila, R.; Macchia, W.; Melton, R.; Springer, C.; Walker, M.; Zhang, J.; Zhu, L.; Shultz, M. Potent and selective 2-naphthylsulfonamide substituted hydroxamic acid inhibitors of matrix metalloproteinase-13 (2011), Bioorg. Med. Chem. Lett., 21, 6440-6445.
[Vicini 2011] Vicini, P.; Crasc์, L.; Incerti, M.; Ronsisvalle, S.; Cardile, V.; Panico, A. Benzisothiazolyliminothiazolidin-4-ones with chondroprotective properties: Searching for potent and selective inhibitors of MMP-13 (2011), ChemMedChem, 6, 1199-1202.
[Taylor 2011] Taylor, S.J.; Abeywardane, A.; Liang, S.; Muegge, I.; Padyana, A.K.; Xiong, Z.; Hill-Drzewi, M.; Farmer, B.; Li, X.; Collins, B.; Li, J.X.; Heim-Riether, A.; Proudfoot, J.; Zhang, Q.; Goldberg, D.; Zuvela-Jelaska, L.; Zaher, H.; Li, J.; Farrow, N.A. Fragment-based discovery of indole inhibitors of matrix metalloproteinase-13 (2011), J. Med. Chem., 54, 8174-8187.
[Nara 2014a] Nara, H.; Sato, K.; Naito, T.; Mototani, H.; Oki, H.; Yamamoto, Y.; Kuno, H.; Santou, T.; Kanzaki, N.; Terauchi, J.; Uchikawa, O.; Kori, M. Thieno[2,3-d]pyrimidine-2-carboxamides bearing a carboxybenzene group at 5-position: Highly potent, selective, and orally available MMP-13 inhibitors interacting with the S1'' binding site (2014), Bioorg. Med. Chem., 22, 5487-5505.
[Lu 2013] Lu, H.; Wang, S.; Li, Q.; Wang, Y. Design, synthesis and evaluation of 6-oxo-1, 6-dihydropyrimidine-2,5-dicarboxamide derivatives as MMP 13 inhibitors (2013), Chem. Res. Chin. Univ., 29, 67-70.
[Nara 2016] Nara, H.; Sato, K.; Kaieda, A.; Oki, H.; Kuno, H.; Santou, T.; Kanzaki, N.; Terauchi, J.; Uchikawa, O.; Kori, M. Design, synthesis, and biological activity of novel, potent, and highly selective fused pyrimidine-2-carboxamide-4-one-based matrix metalloproteinase (MMP)-13 zinc-binding inhibitors (2016), Bioorg. Med. Chem., 24, 6149-6165 .